Pathway: glycerophospholipid metabolism
Organism: Brucella melitensis biotype 2 (strain ATCC 23457)

Class: Membrane lipid metabolism

Member: Glycerol-3-phosphate dehydrogenase [NAD(P)+], gene gpsA (BMEA_A1942), UniProt C0RFD3, EC 1.1.1.94
  dihydroxyacetone phosphate + NADH + H(+) => sn-glycerol 3-phosphate + NAD(+) [RHEA:11092]
  dihydroxyacetone phosphate + NADPH + H(+) => sn-glycerol 3-phosphate + NADP(+) [RHEA:11096]
  Location: Cytoplasm
  Evidence for the pathway: by sequence model
